Network: PCSK9-mediated LDLR degradation
KEGG network element N00336, Homo sapiens
Type: Reference

## Definition
PCSK9 -| LDLR

## Steps
1) PCSK9 inhibits LDLR.

## Genes
PCSK9; proprotein convertase subtilisin/kexin type 9 (GeneID 255738)
LDLR; low density lipoprotein receptor (GeneID 3949)

## Network maps
APOB-LDLR signaling (nt06320)

## Pathways
Cholesterol metabolism (hsa04979)

## References
Farnier M. PCSK9: From discovery to therapeutic applications. Arch Cardiovasc Dis 107:58-66 (2014) doi:10.1016/j.acvd.2013.10.007
Costet P et al. PCSK9 and LDL cholesterol: unravelling the target to design the bullet. Trends Biochem Sci 33:426-34 (2008) doi:10.1016/j.tibs.2008.06.005
